SlnF, Cytochrome P450 (MITE MITE0000440; uniprot UPI00024E0A7A, genpept AEZ53958.1)

Cofactors: Heme, Fe
Auxiliary enzymes: SlnE (Ferridoxin protein)

Reaction 1: hydroxylation, oxidation. The P450 monooxygenase SlnF performs the hydroxylation at C-20 in cognate with ferredoxin SlnE
  *C(=O)C(CC)C1CCC(C)C(C(C)C(O)C(C)C(=O)C(CC)C(O)C(C)CC(C)C2=CC(O)CC3(CCC(C)(C4CCC(O)(CC)C(C)O4)O3)O2)O1 => *C(=O)C(CC)C1CCC(C)C(C(C)C(O)C(C)C(=O)C(CC)C(O)C(C)CC(C)C2=CC(O)C(O)C3(CCC(C)(C4CCC(O)(CC)C(C)O4)O3)O2)O1 (The final steps of salinomycin assembly involve C-20 hydroxylation by SlnE/SlnF followed by polyether chain release from the PKS by thioesterases SlnDI/SlnDII. Lastly, the methyltransferase-like enzyme SlnM catalyzes the spirocyclization-coupled dehydration of OH-19 and forms the final product salinomycin.) [intermediate]
  reaction SMARTS: [#6:1]-[#6:2]-[#6:3](-[#6:25](-[#6:51](-[#6:52])-[#6:50]-[#6:48](-[#6:49])-[#6:27]1-[#8:47]-[#6:31]2(-[#8:46]-[#6:34](-[#6:36]3-[#8:45]-[#6:43](-[#6:44])-[#6:39](-[#6:41]-[#6:42])(-[#8:40])-[#6:38]-[#6:37]-3)(-[#6:35])-[#6:33]-[#6:32]-2)-[#6:30]-[#6:29](-[#8:53])-[#6:28]=1)-[#8:26])-[#6:4](-[#6:6](-[#6:8](-[#6:10](-[#6:12]1-[#6:23](-[#6:24])-[#6:22]-[#6:21]-[#6:14](-[#6:15](-[#6:18](-[*])=[#8:19])-[#6:16]-[#6:17])-[#8:13]-1)-[#6:11])-[#8:9])-[#6:7])=[#8:5]>>[#6:1]-[#6:2]-[#6:3](-[#6:25](-[#6:51](-[#6:52])-[#6:50]-[#6:48](-[#6:49])-[#6:27]1-[#8:47]-[#6:31]2(-[#8:46]-[#6:34](-[#6:36]3-[#8:45]-[#6:43](-[#6:44])-[#6:39](-[#6:41]-[#6:42])(-[#8:40])-[#6:38]-[#6:37]-3)(-[#6:35])-[#6:33]-[#6:32]-2)-[#6:30](-[#8])-[#6:29](-[#8:53])-[#6:28]=1)-[#8:26])-[#6:4](-[#6:6](-[#6:8](-[#6:10](-[#6:12]1-[#6:23](-[#6:24])-[#6:22]-[#6:21]-[#6:14](-[#6:15](-[#6:18](-[*])=[#8:19])-[#6:16]-[#6:17])-[#8:13]-1)-[#6:11])-[#8:9])-[#6:7])=[#8:5]
  evidence: Inference from genomic data and chemical structure, Knock-out studies; doi:10.1128/AEM.06701-11, doi:10.3390/md20060393

References: doi:10.1128/AEM.06701-11